Pkp4: innate immunity interactions
Curated in InnateDB. Organism: Mus musculus.

- Eed physically associates with Pkp4 (physical association). coimmunoprecipitation, stem cell, embryo, PMID 24457600